An enzyme

## Reaction
* 10-formyltetrahydrofolate + UDP-4-amino-4-deoxy-beta-L-arabinopyranose = 5,6,7,8-tetrahydrofolate + UDP-4-deoxy-4-formamido-beta-L-arabinopyranose

## Reactions in KEGG
* 10-Formyltetrahydrofolate + UDP-L-Ara4N <=> Tetrahydrofolate + UDP-L-Ara4FN (R07660)

## Substrates
* 10-formyltetrahydrofolate; UDP-4-amino-4-deoxy-beta-L-arabinopyranose

## Products
* 5,6,7,8-tetrahydrofolate; UDP-4-deoxy-4-formamido-beta-L-arabinopyranose

## Pathways
* O-Antigen nucleotide sugar biosynthesis (map00541)
* Metabolic pathways (map01100)

This enzyme is UDP-4-amino-4-deoxy-L-arabinose formyltransferase.
EC 2.1.2.13
Class: Transferases > Transferring one-carbon groups > Hydroxymethyl-, formyl- and related transferases
Systematic name: 10-formyltetrahydrofolate:UDP-4-amino-4-deoxy-beta-L-arabinose N-formyltransferase
Also called: UDP-L-Ara4N formyltransferase; ArnAFT

## Comment
* The activity is part of a bifunctional enzyme also performing the reaction of EC 1.1.1.305 [UDP-glucuronic acid dehydrogenase (UDP-4-keto-hexauronic acid decarboxylating)].

## Orthologs
* UDP-4-amino-4-deoxy-L-arabinose formyltransferase / UDP-glucuronic acid dehydrogenase (UDP-4-keto-hexauronic acid decarboxylating) (arnA, pmrI, K10011): E. coli arnA

## History
* EC 2.1.2.13 created 2010

## References
* Breazeale SD et al. A formyltransferase required for polymyxin resistance in Escherichia coli and the modification of lipid A with 4-Amino-4-deoxy-L-arabinose. Identification and function oF UDP-4-deoxy-4-formamido-L-arabinose. J Biol Chem 280:14154-67 (2005) PMID:15695810
* Gatzeva-Topalova PZ et al. Crystal structure and mechanism of the Escherichia coli ArnA (PmrI) transformylase domain. An enzyme for lipid A modification with 4-amino-4-deoxy-L-arabinose and polymyxin resistance. Biochemistry 44:5328-38 (2005) PMID:15807526
* Williams GJ et al. Structure and function of both domains of ArnA, a dual function decarboxylase and a formyltransferase, involved in 4-amino-4-deoxy-L-arabinose biosynthesis. J Biol Chem 280:23000-8 (2005) PMID:15809294
* Gatzeva-Topalova PZ et al. Structure and mechanism of ArnA: conformational change implies ordered dehydrogenase mechanism in key enzyme for polymyxin resistance. Structure 13:929-42 (2005) PMID:15939024
* Yan A et al. An undecaprenyl phosphate-aminoarabinose flippase required for polymyxin resistance in Escherichia coli. J Biol Chem 282:36077-89 (2007) PMID:17928292
